1,4-cineole
Rhipicephalus microplus, Comparative Toxicogenomics Database, MeSH C058951

Interactions in context:
- 1,4-cineole promotes the reaction [Tyramine results in increased activity of TYRR protein] (PMID 27986436)
